Reaction: Thiamine diphosphate + Methylacetylphosphonate + GCL <-> GCL-1',4'-iminophosphinolactylThDP (SABIO-RK)

Escherichia coli: tartronate-semialdehyde synthase (EC 4.1.1.47), gcl (P0AEP7). Source: Glyoxylate carboligase: a unique thiamin diphosphate- dependent enzyme that can cycle between the 4'-aminopyrimidinium and 1',4'-iminopyrimidine tautomeric forms in the absence of the conserved glutamate (PMID 22970650).
  GCL + Methylacetylphosphonate + Thiamine diphosphate => GCL-1',4'-iminophosphinolactylThDP; cofactor FAD, Mg2+